Chorismate biosynthesis in Clostridium kluyveri (strain ATCC 8527 / DSM 555 / NBRC 12016 / NCIMB 10680 / K1)

Class: Metabolic intermediate biosynthesis

Sub-pathway: chorismate from D-erythrose 4-phosphate and phosphoenolpyruvate
Step 2 of 7: 3-dehydroquinate synthase, gene aroB (CKL_0786), UniProt A5N6A8, EC 4.2.3.4
  7-phospho-2-dehydro-3-deoxy-D-arabino-heptonate = 3-dehydroquinate + phosphate [RHEA:21968]
  Cofactors: Co(2+), Zn(2+), NAD(+)
  Location: Cytoplasm
  Evidence for the pathway: by sequence model
Step 3 of 7: 3-dehydroquinate dehydratase, gene aroD (CKL_1007), UniProt A5N6W8, EC 4.2.1.10
  3-dehydroquinate = 3-dehydroshikimate + H2O [RHEA:21096]
  Evidence for the pathway: by sequence model
Step 6 of 7: 3-phosphoshikimate 1-carboxyvinyltransferase, gene aroA (CKL_0787), UniProt A5N6A9, EC 2.5.1.19
  3-phosphoshikimate + phosphoenolpyruvate => 5-O-(1-carboxyvinyl)-3-phosphoshikimate + phosphate [RHEA:21256]
  Location: Cytoplasm
  Evidence for the pathway: by sequence model
